Possible Homo sapiens genes, matched automatically to the figure's text: LTF, LTB, LTA, ALOX12, PGC, PGF

Caption: The arachidonic acid metabolism pathway, with genes detected in ovary and testis transcriptomes. Rectangular nodes correspond to genes or gene families and their color indicates mRNA expression (red means up-regulated, green means down-regulated, blue means contains both up-regulated and down-regulated, white means not differentially expressed)
Paper: Full-Length Transcriptome Sequencing and Comparative Transcriptomics Reveal the Molecular Mechanisms Underlying Gonadal Development in Sleepy Cod (Oxyeleotris lineolata). Jiajia Fan, et al. Biology (Basel). 2025 Mar;14(3). PMC11940265, F6
Pathway figure: Arachidonic acid metabolism pathway, with genes detected in ovary and testis transcriptomes
